# Collagenase
KEGG compound C00816

Classification:
  Anatomical Therapeutic Chemical (ATC) classification > D DERMATOLOGICALS > D03 PREPARATIONS FOR TREATMENT OF WOUNDS AND ULCERS > D03B ENZYMES > D03BA Proteolytic enzymes > D03BA02 Collagenase

Comment:
  ATC code: D03BA02

Cross-references:
  CAS: 9001-12-1
  PubChem: 4074
  NIKKAJI: J209.143G
